Possible Mus musculus genes, matched automatically to the figure's text: Mir23b, Mir218, E2f1, E2f3

Caption: Schematic model of the interaction between microRNAs and factors involved in malignant transformation caused by HPV E6 and E7 expression in cervical cancer cell. Cervical cancer is the second most common cause of cancer mortality in women worldwide and persistent infection with HPV is the main etiologic agent. HPV E6 and E7 deregulate cellular proliferation and inhibit the apoptotic mechanism by targeting p53 and pRb, respectively. In addition, E6 disrupts the expression of miR-23b, miR-218, and miR-34a via p53 degradation and their expression is transactivated by the binding of p53 to consensus sites in the promoter regions, affecting the expression of cell cycle regulators, such as E2, cyclin D1, CDK4, CDK6, E2F1, E2F3, E2F5, Bcl-2, SIRT1, p18, uPA, and LAMBD3. In the overexpression of miR-15/16 cluster by E7, E2F1 transactivates the c-Myb expression and represses the c-Myc expression, and then the microRNA cluster regulation is controlled by binding of c-Myc or c-Myb to promoter region of microRNA cluster. The increased expression of miR-15a/miR-16-1 induces the inhibition of cell proliferation, survival, and invasion. The downregulation of miR-203 by E7 is mediated by MAPK/PKC pathway.
Paper: Utility of MicroRNAs and siRNAs in Cervical Carcinogenesis. Sacnite del Mar Díaz-González, et al. Biomed Res Int. 2015;2015:374924. PMC4385600, F1
Pathway figure: Interaction between microRNAs and factors involved in malignant transformation caused by HPV E6 and E7 expression in cervical cancer cell
